Reaction: H(+) [side 1] + ADP [side 1] + L-tryptophan [side 1] + phosphate [side 1] = ATP [side 1] + L-tryptophan [side 2] + H2O [side 1]
Mass and charge balanced. Transport between compartments.
Compounds:
- H(+) (MNXM1; mnx:PROTON), H, charge 1, SMILES [H+]
- ADP (MNXM40333; chebi:456216), C10H12N5O10P2, charge -3, SMILES NC1=NC=NC2=C1N=CN2[C@@H]1O[C@H](COP(=O)([O-])OP(=O)([O-])[O-])[C@@H](O)[C@H]1O
- L-tryptophan (MNXM741553; chebi:57912), C11H12N2O2, charge 0, SMILES [NH3+][C@@H](CC1=CNC2=C1C=CC=C2)C(=O)[O-]
- phosphate (MNXM9; chebi:43474), HO4P, charge -2, SMILES [H]OP(=O)([O-])[O-]
- ATP (MNXM3; chebi:30616), C10H12N5O13P3, charge -4, SMILES NC1=NC=NC2=C1N=CN2[C@@H]1O[C@H](COP(=O)([O-])OP(=O)([O-])OP(=O)([O-])[O-])[C@@H](O)[C@H]1O
- H2O (WATER; mnx:WATER), H2O, charge 0, SMILES [H]O[H]

The same reaction in each source database:
- BiGG: ADP C10H12N5O10P2 [cytosol] + H+ [cytosol] + Phosphate [cytosol] + L-Tryptophan [cytosol] = ATP C10H12N5O13P3 [cytosol] + H2O H2O [cytosol] + L-Tryptophan [extracellular]
- MetaCyc: L-tryptophan [outside] + H2O [inside] + ATP [inside] => L-tryptophan [inside] + ADP [inside] + phosphate [inside] + H+ [inside]
- ModelSEED: H2O [inside] + ATP [inside] + L-Tryptophan [outside] = ADP [inside] + Phosphate [inside] + L-Tryptophan [inside] + H+ [inside]
- VMH: Water [cytosol] + ATP [cytosol] + L-tryptophan [extracellular] => h [cytosol] + ADP [cytosol] + hydrogenphosphate [cytosol] + L-tryptophan [cytosol]
- VMH: Water [cytosol] + ATP [cytosol] + L-tryptophan [periplasm] => h [cytosol] + ADP [cytosol] + hydrogenphosphate [cytosol] + L-tryptophan [cytosol]

Names: nonpolar-amino-acid-transporting ATPase; 3.6.3.22-RXN.ce.metaexp.TRP_TRP; ATP phosphohydrolase (nonpolar-amino-acid-transporting); ABC-type nonpolar-amino-acid transporter
EC numbers: 3.6.3.22 (Transferred entry: 7.4.2.2); 7.4.2.2 (ABC-type nonpolar-amino-acid transporter)
Source identifiers: BiGG TRPabc, MetaCyc TRANS-RXN-1554, ModelSEED rxn18585, VMH TRPabc, VMH TRPabcpp
MetaNetX MNXR163107
